Kv channel-interacting protein 4 (gene KCNIP4, UniProt Q2KI69, BMDBP02656)

Organism: Bos taurus
Type: enzyme
General function: Amino acid transport and metabolism
Specific function: Regulatory subunit of Kv4/D (Shal)-type voltage-gated rapidly inactivating A-type potassium channels. Probably modulates channels density, inactivation kinetics and rate of recovery from inactivation in a calcium-dependent and isoform-specific manner. In vitro, modulates KCND2/Kv4.2 and KCND3/Kv4.3 currents (By similarity).

Associated metabolites
Calcium; Potassium

Pathways
Muscle/Heart Contraction (SMP0119378)